LY 306740
Rattus norvegicus, Comparative Toxicogenomics Database, MeSH C102280

Interactions in context:
- LY 306740 inhibits the reaction [Dextroamphetamine results in increased expression of PDYN mRNA] (PMID 11897087)
- LY 306740 inhibits the reaction [Dextroamphetamine results in increased expression of PENK mRNA] (PMID 11897087)
- LY 306740 inhibits the reaction [Dextroamphetamine results in increased expression of TAC1 mRNA] (PMID 11897087)
